A drug

Properties
* Type: Peptide Monoclonal antibody
* Sequence: EVQLVESGGG LVQPGGSLRL SCAASGSVFK INVMAWYRQA PGKGRELVAG IISGGSTSYA DSVKGRFTIS RDNAKNTLYL QMNSLRPEDT AVYYCAFITT ESDYDLGRRY WGQGTLVTVS SGGGGSGGGS EVQLVESGGG LVQPGNSLRL SCAASGFTFS SFGMSWVRQA PGKGLEWVSS ISGSGSDTLY ADSVKGRFTI SRDNAKTTLY LQMNSLRPED TAVYYCTIGG SLSRSSQGTL VTVSS (Disulfide bridge: 22-95, 152-226)

Efficacy
* Autoimmune disease treatment

This drug is Vobarilizumab (USAN/INN).
KEGG drug D11005

Comment
* Treatment of inflammatory autoimmmune diseases

Cross-references
* CAS: 1628814-88-9
* PubChem: 350078341
